The Stat pathway
Cytokine-induced nuclear translocation of signaling proteins and their analysis using the inducible translocation trap system. Shella Saint Fleur, et al. Cytokine. ;41(3):187-197. PMC2289906, Figure 1

(A) The Stat pathway. (B) The Smad pathway (C) The NFκB pathway. In unstimulated cells (A - C, left panels), transcription factors are either in latent form [Stat (A) and Smad (B)] or bound to an inhibitor [NF-κB bound to IκB (C)]. They shuttle between the cytoplasm and the nucleus through the nucleoporin complex (NPC) but are for the most part unable to bind to promoters and affect gene expression. They are also actively transported back to the cytoplasm where they accumulate. Upon binding of cytokines to their receptors (A - C Right panels), latent Stats (A) become activated by tyrosine phosphorylation, homo-or heterodimerize and get transported to the nucleus by importins α/β and the NPC. The R-Smads (B) become serine phosphorylated, form dimers with Smad4 and translocate to the nucleus via the importins and the NPC. The IκBs (C) are activated, ubiquitinated and lyzed and the free NF-κBs enter the nucleus where they activate transcription.

Text mining of the figure suggests these Homo sapiens genes: STAT4, STAT3, TNF, STAT1, IL1A, STAT2, STAT5A, SMAD4, NFKB1, RELA, STAT5B, NFKB2, REL, RELB, TGFB1, TGFB2, IL1B, TGFB3, STAT6
